Comparative Metagenomics and Metabolomes Reveals Abnormal Metabolism Activity Is Associated with Gut Microbiota in Alzheimer’s Disease Mice
Comparative Metagenomics and Metabolomes Reveals Abnormal Metabolism Activity Is Associated with Gut Microbiota in Alzheimer’s Disease Mice. Peilin Sun, et al. Int J Mol Sci. 2022 Oct;23(19):11560. PMC9569518, F8

KEGG pathway of the differential metabolites between PAP and WT mice (Fold change >1.5, VIP >1, p < 0.05 t test).

Possible Mus musculus genes, matched automatically to the figure's text: pc, H20, Vip
